Caption: Trimmed N-linked glycans promote ERAD of terminally misfolded proteins. The glycans on unfolded glycoproteins that exit the CNX/CRT cycle (a) are trimmed by ERMan1 (b). Successive processing by α1–2 mannosidase activity of the EDEMs yields protein-linked glycans on misfolded proteins with 5–7 mannose residues (c–e) that are recognized by the ERAD lectins OS-9 and XTP3-B (f) for targeting to the HRD1-Sel1 complex (g) for subsequent retrotranslocation of the misfolded protein into the cytosol. Accumulation of hypoglycosylated misfolded glycoproteins (h, red asterisks indicate skipped sequons) is one cause of ER stress that is sensed by the UPR sensors (i). For simplicity, only a single stress sensor (Ire1, PERK or ATF-6) is shown. The gray arrow in diagram f indicate that the pathway shown is less favored relative to those shown with black arrows.
Paper: N-linked glycosylation and homeostasis of the endoplasmic reticulum. Natalia Cherepanova, et al. Curr Opin Cell Biol. ;41:57-65. PMC4983500, Figure 2
Pathway figure: Trimmed N-linked glycans promote ERAD of terminally misfolded proteins
